Organism: Escherichia coli (strain SMS-3-5 / SECEC)

Member: o-succinylbenzoate synthase, gene menC (EcSMS35_2416), UniProt B1LLL6, EC 4.2.1.113
  (1R,6R)-6-hydroxy-2-succinyl-cyclohexa-2,4-diene-1-carboxylate = 2-succinylbenzoate + H2O [RHEA:10196]
  Cofactors: a divalent metal cation
  Evidence for the pathway: by sequence model
Member: 2-succinyl-5-enolpyruvyl-6-hydroxy-3-cyclohexene-1-carboxylate synthase, gene menD (EcSMS35_2419), UniProt B1LLL9, EC 2.2.1.9
  isochorismate + 2-oxoglutarate + H(+) = 5-enolpyruvoyl-6-hydroxy-2-succinyl-cyclohex-3-ene-1-carboxylate + CO2 [RHEA:25593]
  Cofactors: Mg(2+), Mn(2+), thiamine diphosphate
  Function: Catalyzes the thiamine diphosphate-dependent decarboxylation of 2-oxoglutarate and the subsequent addition of the resulting succinic semialdehyde-thiamine pyrophosphate anion to isochorismate to yield 2-succinyl-5-enolpyruvyl-6-hydroxy-3-cyclohexene-1-carboxylate (SEPHCHC).
  Evidence for the pathway: by sequence model
Member: 2-succinyl-6-hydroxy-2,4-cyclohexadiene-1-carboxylate synthase, gene menH (EcSMS35_2418), UniProt B1LLL8, EC 4.2.99.20
  5-enolpyruvoyl-6-hydroxy-2-succinyl-cyclohex-3-ene-1-carboxylate = (1R,6R)-6-hydroxy-2-succinyl-cyclohexa-2,4-diene-1-carboxylate + pyruvate [RHEA:25597]
  Function: Catalyzes a proton abstraction reaction that results in 2,5-elimination of pyruvate from 2-succinyl-5-enolpyruvyl-6-hydroxy-3-cyclohexene-1-carboxylate (SEPHCHC) and the formation of 2-succinyl-6-hydroxy-2,4-cyclohexadiene-1-carboxylate (SHCHC).
  Evidence for the pathway: by sequence model

Sub-pathway: menaquinol from 1,4-dihydroxy-2-naphthoate
Step 2 of 2: Ubiquinone/menaquinone biosynthesis C-methyltransferase UbiE, gene ubiE (EcSMS35_4216), UniProt B1LM21, EC 2.1.1.163, 2.1.1.201
  a 2-demethylmenaquinol + S-adenosyl-L-methionine = a menaquinol + S-adenosyl-L-homocysteine + H(+) [RHEA:42640]
  a 2-methoxy-6-(all-trans-polyprenyl)benzene-1,4-diol + S-adenosyl-L-methionine = a 5-methoxy-2-methyl-3-(all-trans-polyprenyl)benzene-1,4-diol + S-adenosyl-L-homocysteine + H(+) [RHEA:28286]
  Evidence for the pathway: by sequence model

Pathway: menaquinone biosynthesis (quinol/quinone metabolism) in Escherichia coli (strain SMS-3-5 / SECEC).
